Mitchell-Riley syndrome
KEGG disease H01377
Category: Inherited metabolic disorder

Mitchell-Riley syndrome is a neonatal diabetes syndrome that involves abnormalities of the anterior gut as well as diabetes. Patients with this syndrome are typically diagnosed within the first week of life and generally die within their first year of life. Mutations in rfx6 have been associated with Mitchell-Riley syndrome.

## Genes
- RFX6 (regulatory factor X6)

## Classification
- Human diseases in ICD-11 classification > 19 Certain conditions originating in the perinatal period > Transitory endocrine or metabolic disorders specific to fetus or newborn > KB60  Transitory disorders of carbohydrate metabolism specific to fetus or newborn

## Cross-references
- ICD-11: KB60.2Y
- MeSH: C567570
- OMIM: 615710

## References
- Concepcion JP et al. Neonatal diabetes, gallbladder agenesis, duodenal atresia, and intestinal malrotation caused by a novel homozygous mutation in RFX6. Pediatr Diabetes 15:67-72 (2014) doi:10.1111/pedi.12063
- Pearl EJ et al. Functional analysis of Rfx6 and mutant variants associated with neonatal diabetes. Dev Biol 351:135-45 (2011) doi:10.1016/j.ydbio.2010.12.043
